EC 3.1.1.61: protein-glutamate methylesterase

Reaction catalysed:
- [protein]-L-glutamate 5-O-methyl ester + H2O = L-glutamyl-[protein] + methanol + H(+)
Other names: CheB methylesterase; chemotaxis-specific methylesterase; methyl-accepting chemotaxis protein methyl-esterase; methylesterase CheB; PME; protein carboxyl methylesterase; protein methylesterase; protein methyl-esterase
Comments:
- Hydrolyzes the products of EC 2.1.1.77, EC 2.1.1.78, EC 2.1.1.80 and EC 2.1.1.100.
Class: Hydrolases (EC 3.-.-.-) > Acting on ester bonds (EC 3.1.-.-) > Carboxylic ester hydrolases (EC 3.1.1.-)
Rhea reactions: [protein]-L-glutamate 5-O-methyl ester + H2O = L-glutamyl-[protein] + methanol + H(+) (RHEA:23236)

Swiss-Prot proteins (237 in 146 organisms):
- Agrobacterium fabrum (strain C58 / ATCC 33970) (Agrobacterium tumefaciens (strain C58)): cheB (O85128)
- Albidiferax ferrireducens (strain ATCC BAA-621 / DSM 15236 / T118) (Rhodoferax ferrireducens): cheB1 (Q221I1), cheB2 (Q21ZZ9)
- Aliivibrio fischeri (strain ATCC 700601 / ES114) (Vibrio fischeri): cheB (Q5E3S1)
- Alkalilimnicola ehrlichii (strain ATCC BAA-1101 / DSM 17681 / MLHE-1): cheB (Q0A9Z5)
- Anaeromyxobacter dehalogenans (strain 2CP-C): cheB1 (Q2INJ8), cheB2 (Q2INL1), cheB3 (Q2IQ87), cheB4 (Q2IQR9), cheB5 (Q2IQS6), cheB6 (Q2ILG8)
- Archaeoglobus fulgidus (strain ATCC 49558 / DSM 4304 / JCM 9628 / NBRC 100126 / VC-16): cheB (O29221)
- Azospirillum brasilense: cheB (Q8VL08)
- Bacillus licheniformis (strain ATCC 14580 / DSM 13 / JCM 2505 / CCUG 7422 / NBRC 12200 / NCIMB 9375 / NCTC 10341 / NRRL NRS-1264 / Gibson 46): cheB (Q65JK6)
- Bacillus subtilis (strain 168): cheB (Q05522)
- Bdellovibrio bacteriovorus (strain ATCC 15356 / DSM 50701 / NCIMB 9529 / HD100): cheB (P62635)
- Bordetella avium (strain 197N): cheB1 (Q2KV65), cheB2 (Q2L1D1)
- Bordetella bronchiseptica (strain ATCC BAA-588 / NCTC 13252 / RB50) (Alcaligenes bronchisepticus): cheB (Q7WJE7)
- Bordetella parapertussis (strain 12822 / ATCC BAA-587 / NCTC 13253): cheB (Q7WAA4)
- Bordetella pertussis (strain Tohama I / ATCC BAA-589 / NCTC 13251): cheB (Q7VZ94)
- Borreliella burgdorferi (strain ATCC 35210 / DSM 4680 / CIP 102532 / B31) (Borrelia burgdorferi): cheB (Q45047), BB_0415 (O51376)
- Bradyrhizobium diazoefficiens (strain JCM 10833 / BCRC 13528 / IAM 13628 / NBRC 14792 / USDA 110): cheB2 (Q89T55), cheB3 (Q89SQ1)
- Burkholderia lata (strain ATCC 17760 / DSM 23089 / LMG 22485 / NCIMB 9086 / R18194 / 383): cheB1 (Q394I6), cheB2 (Q393F2), cheB3 (Q39KQ1)
- Burkholderia mallei (strain ATCC 23344): cheB1 (Q62G12), cheB2 (Q4V2X4)
- Burkholderia orbicola (strain AU 1054): cheB1 (Q1BRL2), cheB2 (Q1BMF9), cheB3 (Q1BLQ3)
- Burkholderia pseudomallei (strain 1710b): cheB1 (Q3JY65), cheB2 (Q3JJY2)
- Burkholderia pseudomallei (strain K96243): cheB1 (Q63PS2), cheB2 (Q63J47)
- Burkholderia thailandensis (strain ATCC 700388 / DSM 13276 / CCUG 48851 / CIP 106301 / E264): cheB1 (Q2STS8), cheB2 (Q2T8Y6), cheB3 (Q2T8Y5), cheB4 (Q2T7Z3)
- Caldanaerobacter subterraneus subsp. tengcongensis (strain DSM 15242 / JCM 11007 / NBRC 100824 / MB4) (Thermoanaerobacter tengcongensis): cheB (Q8RAZ3)
- Carboxydothermus hydrogenoformans (strain ATCC BAA-161 / DSM 6008 / Z-2901): cheB1 (Q3ADG9), cheB2 (Q3ADA6)
- Caulobacter vibrioides (strain ATCC 19089 / CIP 103742 / CB 15) (Caulobacter crescentus): cheB1 (O87717), cheB2 (Q9AAK0)
- Cereibacter sphaeroides (Rhodobacter sphaeroides): cheB2 (Q8KLS5), cheB3 (O33558)
- Cereibacter sphaeroides (strain ATCC 17023 / DSM 158 / JCM 6121 / CCUG 31486 / LMG 2827 / NBRC 12203 / NCIMB 8253 / ATH 2.4.1.) (Rhodobacter sphaeroides): cheB1 (Q3J653), cheB2 (Q3J1W3)
- Chromobacterium violaceum (strain ATCC 12472 / DSM 30191 / JCM 1249 / CCUG 213 / NBRC 12614 / NCIMB 9131 / NCTC 9757 / MK): cheB1 (Q7NV40), cheB2 (Q7NZB3), cheB3 (Q7NSI8)
- Chromohalobacter israelensis (strain ATCC BAA-138 / DSM 3043 / CIP 106854 / NCIMB 13768 / 1H11) (Chromohalobacter salexigens): cheB (Q1QVY7)
- Clostridium acetobutylicum (strain ATCC 824 / DSM 792 / JCM 1419 / IAM 19013 / LMG 5710 / NBRC 13948 / NRRL B-527 / VKM B-1787 / 2291 / W): cheB (Q97GZ3)
- Colwellia psychrerythraea (strain 34H / ATCC BAA-681) (Vibrio psychroerythus): cheB (Q485K0)
- Cupriavidus metallidurans (strain ATCC 43123 / DSM 2839 / NBRC 102507 / CH34) (Ralstonia metallidurans): cheB1 (Q1LH11), cheB2 (Q1LG90)
- Cupriavidus pinatubonensis (strain JMP 134 / LMG 1197) (Cupriavidus necator (strain JMP 134)): cheB1 (Q46V28), cheB2 (Q46PH7)
- Dechloromonas aromatica (strain RCB): cheB1 (Q47I43), cheB2 (Q47GX7)
- Desulfitobacterium hafniense (strain Y51): cheB (Q24T61)
- Desulfotalea psychrophila (strain LSv54 / DSM 12343): cheB (Q6AJV3)
- Enterobacter cloacae: cheB (Q9FAD8)
- Escherichia coli (strain K12): cheB (P07330)
- Escherichia coli (strain UTI89 / UPEC): cheB (Q1RAQ1)
- Escherichia coli O157:H7: cheB (Q8XCF9)
- Escherichia coli O6:H1 (strain CFT073 / ATCC 700928 / UPEC): cheB (Q8FGP5)
- Escherichia coli O6:K15:H31 (strain 536 / UPEC): cheB (Q0TGV0)
- Geobacillus kaustophilus (strain HTA426): cheB (Q5L0L0)
- Geobacter metallireducens (strain ATCC 53774 / DSM 7210 / GS-15): cheB1 (Q39WQ9), cheB2 (Q39T95), cheB3 (Q39SY1), cheB4 (Q39S45), cheB5 (Q39QJ2)
- Geobacter sulfurreducens (strain ATCC 51573 / DSM 12127 / PCA): cheB1 (P62638), cheB2 (P62639), cheB3 (P62640)
- Gluconobacter oxydans (strain 621H) (Gluconobacter suboxydans): cheB (Q5FQQ0)
- Hahella chejuensis (strain KCTC 2396): cheB1 (Q2SPQ1), cheB2 (Q2SFY4), cheB3 (Q2SFK0), cheB4 (Q2SBX9)
- Halalkalibacterium halodurans (strain ATCC BAA-125 / DSM 18197 / FERM 7344 / JCM 9153 / C-125) (Bacillus halodurans): cheB (Q9KA55)
- Haloarcula marismortui (strain ATCC 43049 / DSM 3752 / JCM 8966 / VKM B-1809) (Halobacterium marismortui): cheB (Q5V0B3)
- Halobacterium salinarum (strain ATCC 29341 / DSM 671 / R1): cheB (B0R4K0)
- Halobacterium salinarum (strain ATCC 700922 / JCM 11081 / NRC-1) (Halobacterium halobium): cheB (P0DMI2)
- Hydrogenovibrio crunogenus (strain DSM 25203 / XCL-2) (Thiomicrospira crunogena): cheB (Q31HL9)
- Idiomarina loihiensis (strain ATCC BAA-735 / DSM 15497 / L2-TR): cheB (Q5QZQ3)
- Koribacter versatilis (strain Ellin345): cheB1 (Q1IRH0), cheB2 (Q1IQS9)
- Lawsonia intracellularis (strain PHE/MN1-00): cheB (Q1MP86)
- Leptospira interrogans serogroup Icterohaemorrhagiae serovar Lai (strain 56601): cheB1 (Q8F6P9), cheB2 (Q8F5D8), cheB3 (Q8F3H4)
- Leptospira interrogans serogroup Icterohaemorrhagiae serovar copenhageni (strain Fiocruz L1-130): cheB1 (P62641), cheB2 (P62642), cheB3 (P62643)
- Maricaulis maris (strain MCS10) (Caulobacter maris): cheB (Q0ARY3)
- Mesorhizobium japonicum (strain LMG 29417 / CECT 9101 / MAFF 303099) (Mesorhizobium loti (strain MAFF 303099)): cheB (Q98PD1)
- Methanococcoides burtonii (strain DSM 6242 / NBRC 107633 / OCM 468 / ACE-M): cheB (Q12YX1)
- Methanococcus maripaludis (strain DSM 14266 / JCM 13030 / NBRC 101832 / S2 / LL): cheB (P62647)
- Methanosarcina acetivorans (strain ATCC 35395 / DSM 2834 / JCM 12185 / C2A): cheB1 (Q8TLG9), cheB2 (Q8TUQ0)
- Methanosarcina barkeri (strain Fusaro / DSM 804): cheB (Q46DT6)
- Methanosarcina mazei (strain ATCC BAA-159 / DSM 3647 / Goe1 / Go1 / JCM 11833 / OCM 88) (Methanosarcina frisia): cheB1 (Q8Q009), cheB2 (Q8PX96)
- Methanospirillum hungatei JF-1 (strain ATCC 27890 / DSM 864 / NBRC 100397 / JF-1): cheB1 (Q2FMT2), cheB2 (Q2FQU2)
- Methylobacillus flagellatus (strain ATCC 51484 / DSM 6875 / VKM B-1610 / KT): cheB (Q1GZZ0)
- Moorella thermoacetica (strain ATCC 39073 / JCM 9320): cheB (Q2RKH8)
- Myxococcus xanthus: frzG (P31758)
- Myxococcus xanthus (strain DK1622): cheB1 (Q1D359), cheB2 (Q1D225), cheB3 (Q1CZL0), cheB4 (Q1CX06), cheB5 (Q1CWZ9)
- Natronomonas pharaonis (strain ATCC 35678 / DSM 2160 / CIP 103997 / JCM 8858 / NBRC 14720 / NCIMB 2260 / Gabara) (Halobacterium pharaonis): cheB (Q3IRR4)
- Nitratidesulfovibrio vulgaris (strain ATCC 29579 / DSM 644 / CCUG 34227 / NCIMB 8303 / VKM B-1760 / Hildenborough) (Desulfovibrio vulgaris): cheB1 (P62636), cheB2 (P62637)
- Nitrobacter hamburgensis (strain DSM 10229 / NCIMB 13809 / X14): cheB (Q1QI44)
- Nitrobacter winogradskyi (strain ATCC 25391 / DSM 10237 / CIP 104748 / NCIMB 11846 / Nb-255): cheB (Q3SVA1)
- Nitrosomonas europaea (strain ATCC 19718 / CIP 103999 / KCTC 2705 / NBRC 14298): cheB (Q820K0)
- Nitrosospira multiformis (strain ATCC 25196 / NCIMB 11849 / C 71): cheB (Q2YC79)
- Nocardioides sp. (strain ATCC BAA-499 / JS614): cheB (A1SMR4)
- Nostoc punctiforme (strain ATCC 29133 / PCC 73102): cheB (B2J4Q8)
- Oceanobacillus iheyensis (strain DSM 14371 / CIP 107618 / JCM 11309 / KCTC 3954 / HTE831): cheB (Q8EQW0)
- Oleidesulfovibrio alaskensis (strain ATCC BAA-1058 / DSM 17464 / G20) (Desulfovibrio alaskensis): cheB1 (Q311M8), cheB2 (Q30ZJ5)
- Paraburkholderia xenovorans (strain LB400): cheB (Q13SY2)
- Paramagnetospirillum magneticum (strain ATCC 700264 / AMB-1) (Magnetospirillum magneticum): cheB1 (Q2WAJ8), cheB2 (Q2W5V5), cheB3 (Q2W2W9)
- Pectobacterium atrosepticum (strain SCRI 1043 / ATCC BAA-672) (Erwinia carotovora subsp. atroseptica): cheB (Q6D6I7)
- Photobacterium profundum (strain SS9): cheB1 (Q6LU34), cheB2 (Q6LTM2)
- Photorhabdus laumondii subsp. laumondii (strain DSM 15139 / CIP 105565 / TT01) (Photorhabdus luminescens subsp. laumondii): cheB (Q7N5T1)
- Pseudoalteromonas atlantica (strain T6c / ATCC BAA-1087): cheB (Q15RF6)
- Pseudoalteromonas translucida (strain TAC 125): cheB (Q3IDZ3)
- Pseudomonas aeruginosa (strain ATCC 15692 / DSM 22644 / CIP 104116 / JCM 14847 / LMG 12228 / 1C / PRS 101 / PAO1): cheB1 (O87125), cheB2 (Q9I6V9), cheB3 (Q9HXT8)
- Pseudomonas fluorescens (strain ATCC BAA-477 / NRRL B-23932 / Pf-5): cheB1 (Q4KHL8), cheB2 (Q4KG36)
- Pseudomonas fluorescens (strain Pf0-1): cheB1 (Q3KHF6), cheB2 (Q3KFZ6)
- Pseudomonas putida (Arthrobacter siderocapsulatus): cheB (O52262)
- Pseudomonas putida (strain ATCC 47054 / DSM 6125 / CFBP 8728 / NCIMB 11950 / KT2440): cheB1 (Q88EW5), cheB3 (Q88MS5)
- Pseudomonas savastanoi pv. phaseolicola (strain 1448A / Race 6) (Pseudomonas syringae pv. phaseolicola (strain 1448A / Race 6)): cheB1 (Q48ND9), cheB2 (Q48GG6), cheB3 (Q48F23)
- Pseudomonas syringae pv. syringae (strain B728a): cheB1 (Q4ZYD3), cheB2 (Q4ZWW3), cheB3 (Q4ZQV7)
- Pseudomonas syringae pv. tomato (strain ATCC BAA-871 / DC3000): cheB1 (Q884V3), cheB2 (Q888V8), cheB3 (Q886S8)
- Pyrococcus abyssi (strain GE5 / Orsay): cheB (Q9UYF3)
- Pyrococcus horikoshii (strain ATCC 700860 / DSM 12428 / JCM 9974 / NBRC 100139 / OT-3): cheB (O58192)
- Ralstonia nicotianae (strain ATCC BAA-1114 / GMI1000) (Ralstonia solanacearum): cheB (Q8XQ83)
- Rhizobium etli (strain ATCC 51251 / DSM 11541 / JCM 21823 / NBRC 15573 / CFN 42): cheB (Q2KCH8)
- Rhizobium johnstonii (strain DSM 114642 / LMG 32736 / 3841) (Rhizobium leguminosarum bv. viciae): cheB1 (Q1MLG8), cheB2 (Q1MC14)
- Rhizobium meliloti (strain 1021) (Ensifer meliloti) (Sinorhizobium meliloti): cheB1 (Q52883), cheB3 (Q92YM4)
- Rhodopseudomonas palustris (strain ATCC BAA-98 / CGA009): cheB2 (P62644), cheB3 (P62645)
- Rhodopseudomonas palustris (strain BisB18): cheB1 (Q20YL8), cheB2 (Q20XK3), cheB3 (Q20XE6)
- Rhodopseudomonas palustris (strain BisB5): cheB (Q132U2)
- Rhodopseudomonas palustris (strain HaA2): cheB (Q2IT50)
- Rhodospirillum centenum (strain ATCC 51521 / SW): cheB (P72253)
- Rhodospirillum rubrum (strain ATCC 11170 / ATH 1.1.1 / DSM 467 / LMG 4362 / NCIMB 8255 / S1): cheB1 (Q2RX18), cheB2 (Q2RUI8), cheB3 (Q2RRX2)
- Roseobacter denitrificans (strain ATCC 33942 / OCh 114) (Erythrobacter sp. (strain OCh 114)) (Roseobacter denitrificans): cheB (Q167K9)
- Saccharophagus degradans (strain 2-40 / ATCC 43961 / DSM 17024): cheB1 (Q21IQ9), cheB2 (Q21G20)
- Salinibacter ruber (strain DSM 13855 / M31): cheB (Q2RZD2)
- Salmonella choleraesuis (strain SC-B67): cheB (Q57N81)
- Salmonella paratyphi A (strain ATCC 9150 / SARB42): cheB (Q5PMY3)
- Salmonella typhi: cheB (Q8Z5V2)
- Salmonella typhimurium (strain LT2 / SGSC1412 / ATCC 700720): cheB (P04042)
- Shewanella denitrificans (strain OS217 / ATCC BAA-1090 / DSM 15013): cheB1 (Q12PJ3), cheB2 (Q12IZ9)
- Shewanella frigidimarina (strain NCIMB 400): cheB (Q085K9)
- Shewanella oneidensis (strain ATCC 700550 / JCM 31522 / CIP 106686 / LMG 19005 / NCIMB 14063 / MR-1): cheB1 (Q8ECD7), cheB2 (Q8EF61), cheB3 (Q8EEQ0)
- Shewanella sp. (strain MR-4): cheB1 (Q0HKN5), cheB2 (Q0HIF6)
- Shewanella sp. (strain MR-7): cheB1 (Q0HWY6), cheB2 (Q0HVI0)
- Shigella boydii serotype 4 (strain Sb227): cheB (Q322K2)
- Shigella flexneri: cheB (Q83R52)
- Shigella sonnei (strain Ss046): cheB (Q3Z2R1)
- Sulfurimonas denitrificans (strain ATCC 33889 / DSM 1251) (Thiomicrospira denitrificans (strain ATCC 33889 / DSM 1251)): cheB (Q30RX5)
- Symbiobacterium thermophilum (strain DSM 24528 / JCM 14929 / IAM 14863 / T): cheB (Q67P67)
- Syntrophomonas wolfei subsp. wolfei (strain DSM 2245B / Goettingen): cheB1 (Q0AYL3), cheB2 (Q0AXB7), cheB3 (Q0AWZ8)
- Syntrophotalea carbinolica (strain DSM 2380 / NBRC 103641 / GraBd1) (Pelobacter carbinolicus): cheB (Q3A5A8)
- Syntrophus aciditrophicus (strain SB): cheB1 (Q2LR65), cheB2 (Q2LSL3)
- Thermococcus kodakarensis (strain ATCC BAA-918 / JCM 12380 / KOD1) (Pyrococcus kodakaraensis (strain KOD1)): cheB (Q5JF95)
- Thermotoga maritima (strain ATCC 43589 / DSM 3109 / JCM 10099 / NBRC 100826 / MSB8): cheB (Q9WYN9), cheD (Q9X005)
- Thiobacillus denitrificans (strain ATCC 25259 / T1): cheB (Q3SIG0)
- Treponema denticola (strain ATCC 35405 / DSM 14222 / CIP 103919 / JCM 8153 / KCTC 15104): cheB (P62646)
- Treponema pallidum (strain DSM 117211 / Nichols): cheB (O83639)
- Trichodesmium erythraeum (strain IMS101): cheB (Q10WZ6)
- Vibrio cholerae serotype O1 (strain ATCC 39315 / El Tor Inaba N16961): cheB1 (Q9KQD8), cheB3 (Q9KS59)
- Vibrio parahaemolyticus serotype O3:K6 (strain RIMD 2210633): cheB (Q87MK5)
- Vibrio vulnificus (strain CMCP6): cheB1 (Q8DB67), cheB2 (Q8D4X6)
- Vibrio vulnificus (strain YJ016): cheB1 (Q7MIQ5), cheB2 (Q7MBQ5)
- Xanthomonas campestris pv. campestris (strain 8004): cheB1 (Q4UWU6), cheB2 (Q4UU97)
- Xanthomonas campestris pv. campestris (strain ATCC 33913 / DSM 3586 / NCPPB 528 / LMG 568 / P 25): cheB1 (Q8P9J7), cheB2 (Q8P7A6)
- Xanthomonas citri pv. citri (strain 306): cheB1 (Q8PLB4), cheB2 (Q8PIM5)
- Xanthomonas euvesicatoria pv. vesicatoria (strain 85-10) (Xanthomonas campestris pv. vesicatoria): cheB1 (Q3BUA2), cheB2 (Q3BR57)
- Xanthomonas oryzae pv. oryzae (strain KACC10331 / KXO85): cheB1 (Q5H2V2), cheB2 (Q5GYV8)
- Xanthomonas oryzae pv. oryzae (strain MAFF 311018): cheB1 (Q2P5Q6), cheB2 (Q2P1V8)
- Yersinia pestis: cheB (Q8ZFM0)
- Yersinia pestis bv. Antiqua (strain Antiqua): cheB (Q1C6W3)
- Yersinia pestis bv. Antiqua (strain Nepal516): cheB (Q1CI99)
- Yersinia pseudotuberculosis serotype I (strain IP32953): cheB (Q669T5)
